Text mining of the figure suggests these Homo sapiens genes: PART1, PLK1, CDK1, APC, RASSF1, CDK2, CDC20, CDC25A, CS, BUB3, SKP2

Caption: The thermometers indicate the object regulating genes were up- (red) or downregulated (blue) by the RAO condition upon stimulation with 1) lipopolysaccharides (LPS), 2) recombinant cyathostomin antigen (RCA), and 3) hay dust extract (HDE). Lines indicate activation (green), inhibition (red) or unspecified (grey) interactions between the molecules. The object shapes correspond to molecule type and are described in and at https://portal.genego.com/legends/MetaCoreQuickReferenceGuide.pdf.
Paper: Impaired Cell Cycle Regulation in a Natural Equine Model of Asthma. Alicja Pacholewska, et al. PLoS One. 2015;10(8):e0136103. PMC4546272, Fig 3
Pathway figure: Impaired Cell Cycle Regulation in a Natural Equine Model of Asthma
